Organism: Homo sapiens
Modification: acetylation

Substrates and sites (the sources may list a subunit or partner of the modifying enzyme):
H3-3B: Lys10 [SIGNOR; PMID 34811519]; Lys15 [SIGNOR; PMID 34811519]
H3-4: Lys10 [SIGNOR; PMID 34811519]; Lys15 [SIGNOR; PMID 34811519]
H3-5: Lys10 [SIGNOR; PMID 34811519]; Lys15 [SIGNOR; PMID 34811519]
H3-7: Lys10 [SIGNOR; PMID 34811519]; Lys15 [SIGNOR; PMID 34811519]
H3C13: Lys10 [SIGNOR; PMID 34811519]; Lys15 [SIGNOR; PMID 34811519]
H3C3: Lys10 [SIGNOR; PMID 34811519]; Lys15 [SIGNOR; PMID 34811519]
H3Y1: Lys10 [SIGNOR; PMID 34811519]
H3Y2: Lys10 [SIGNOR; PMID 34811519]

Enzyme: ATXN7L3
Protein name: Ataxin-7-like protein 3